Increased, De Novo FA synthesis leads to Increase, Liver steatosis
Key event relationship 1607, AOP-Wiki
Upstream event: Increased, De Novo FA synthesis
Downstream event: Increase, Liver steatosis

Part of:
- NFE2L2/FXR activation leading to hepatic steatosis (AOP 61)